Relations of Homo sapiens AKR1A1 in HumanCyc, through Pathway Commons
Pathway Commons derived these pairs by rule from the database's reactions. Any PMIDs belong to those reactions, and may not test the pair.

AKR1A1 catalyses a step that follows the step catalysed by MIOX [PMID 1748675, 7669785, 15504367].